RHEA:12144: cyanidin 3-O-rutinoside 5-O-glucosyltransferase

Enzyme classification: EC 2.4.1.116, cyanidin 3-O-rutinoside 5-O-glucosyltransferase
Equation: cyanidin 3-O-rutinoside + UDP-alpha-D-glucose = cyanidin 3-O-rutinoside 5-O-beta-D-glucoside + UDP + H(+)
Participants:
- cyanidin 3-O-rutinoside [cyanidin 3-O-rutinoside betaine]: CHEBI:58546; formula C27H30O15, charge 0; SMILES C[C@@H]1O[C@@H](OC[C@H]2O[C@@H](Oc3cc4c([O-])cc(O)cc4[o+]c3-c3ccc(O)c(O)c3)[C@H](O)[C@@H](O)[C@@H]2O)[C@H](O)[C@H](O)[C@H]1O
- UDP-alpha-D-glucose [UDP-α-D-glucose(2−)]: CHEBI:58885; formula C15H22N2O17P2, charge -2; SMILES O=c1ccn([C@@H]2O[C@H](COP(=O)([O-])OP(=O)([O-])O[C@H]3O[C@H](CO)[C@@H](O)[C@H](O)[C@H]3O)[C@@H](O)[C@H]2O)c(=O)[nH]1
- cyanidin 3-O-rutinoside 5-O-beta-D-glucoside [cyanidin 3-O-rutinoside 5-O-β-D-glucoside betaine]: CHEBI:57830; formula C33H40O20, charge 0; SMILES C[C@@H]1O[C@@H](OC[C@H]2O[C@@H](Oc3cc4c(O[C@@H]5O[C@H](CO)[C@@H](O)[C@H](O)[C@H]5O)cc([O-])cc4[o+]c3-c3ccc(O)c(O)c3)[C@H](O)[C@@H](O)[C@@H]2O)[C@H](O)[C@H](O)[C@H]1O
- UDP [UDP(3−)]: CHEBI:58223; formula C9H11N2O12P2, charge -3; SMILES O=c1ccn([C@@H]2O[C@H](COP(=O)([O-])OP(=O)([O-])[O-])[C@@H](O)[C@H]2O)c(=O)[nH]1
- H(+) [hydron]: CHEBI:15378; formula H, charge 1; SMILES [H+]
Reaction SMILES (left to right): C[C@@H]1O[C@@H](OC[C@H]2O[C@@H](OC3=CC4=C(C=C(O)C=C4[O-])[O+]=C3C3=CC=C(O)C(O)=C3)[C@H](O)[C@@H](O)[C@@H]2O)[C@H](O)[C@H](O)[C@H]1O.O=C1C=CN([C@@H]2O[C@H](COP(=O)([O-])OP(=O)([O-])O[C@H]3O[C@H](CO)[C@@H](O)[C@H](O)[C@H]3O)[C@@H](O)[C@H]2O)C(=O)N1>>C[C@@H]1O[C@@H](OC[C@H]2O[C@@H](OC3=C(C4=CC=C(O)C(O)=C4)/[O+]=C4\C=C([O-])C=C(O[C@@H]5O[C@H](CO)[C@@H](O)[C@H](O)[C@H]5O)\C4=C\3)[C@H](O)[C@@H](O)[C@@H]2O)[C@H](O)[C@H](O)[C@H]1O.O=C1C=CN([C@@H]2O[C@H](COP(=O)([O-])OP(=O)([O-])[O-])[C@@H](O)[C@H]2O)C(=O)N1.[H+]
Status: approved, chemically balanced.
Gene Ontology function: GO:0047214 cyanidin-3-rhamnosylglucoside 5-O-glucosyltransferase activity
Cross-references: MetaCyc 2.4.1.116-RXN; KEGG R06819

Enzymes curated in Swiss-Prot (1 proteins, 1 organisms):
- Iris hollandica (Dutch iris) (Iris tingitana x Iris xiphium): 5GT, Cyanidin 3-O-rutinoside 5-O-glucosyltransferase (Q767C8; experimental)

Literature: PMID:751641
